Corynebacterium tuberculostearicum strain DSM 44922 (BioModels MODEL2407310001): Aminobenzoate degradation
Organism: Corynebacterium tuberculostearicum
1 reaction.
The model assigns no subsystems; reactions are grouped by the KEGG pathway of their KEGG reaction, so a group may be only a fragment of its pathway.

reaction | equation | compartment | EC | gene rule | PMID
ECOAH1: 3-hydroxyacyl-CoA dehydratase (3-hydroxybutanoyl-CoA) | (S)-3-Hydroxybutanoyl-CoA <-> Crotonoyl-CoA + H2O | cytosol | 4.2.1.150, 4.2.1.17, 4.2.1.55 | - | -